Enzyme: 4-hydroxymuconic-semialdehyde dehydrogenase
EC 1.2.1.61
Class: Oxidoreductases > Acting on the aldehyde or oxo group of donors > With NAD+ or NADP+ as acceptor
Systematic name: 4-hydroxymuconic-semialdehyde:NAD+ oxidoreductase

Reaction
- 4-hydroxymuconic semialdehyde + NAD+ + H2O = maleylacetate + NADH + 2 H+

Reactions in KEGG
- cis,cis-4-Hydroxymuconic semialdehyde + NAD+ + H2O <=> 2-Maleylacetate + NADH + H+ (R05236)

Substrates
- 4-hydroxymuconic semialdehyde; NAD+; H2O

Products
- maleylacetate; NADH; H+

Pathways
- Chlorocyclohexane and chlorobenzene degradation (map00361)
- Microbial metabolism in diverse environments (map01120)

Comment
- Involved in the 4-nitrophenol degradation pathway.

History
- EC 1.2.1.61 created 2000

References
- Spain JC and Gibson DT. Pathway for Biodegradation of p-Nitrophenol in a Moraxella sp. Appl Environ Microbiol 57:812-819 (1991) PMID:16348446
